phaselate biosynthesis

Organisms with evidence: Trifolium pratense
Source: PlantCyc 17.0

Identifier: PWY-6320
Pathway class: Aromatic Compound Biosynthesis
Expected taxonomic range: Fabaceae
References: PMID 19525325, 18361497

Summary:
Storage proteins of pulses are protected by the presence of enzymes that convert O-diphenols to O-quinones. This helps prolong the storage of the legumes seeds for longer periods. Many legumes that lack these oxidation enzymes result in having a very small shelf storage time and in economic loss [PMID 19525325]. This pathway shows the biosynthesis of phaselate an caffiec-malic ester that accumulates in red clover, Trifolium pratense up to several micrograms of fresh weight. The enzymes underlying this pathway are targets for engineering into other legumes that lack them. phaselate is an endogenous substrate for the polyphenol oxidase of red clover, and the seasonal variation of phaselic acid has been studied and evaluated for correlation of enzyme and substrate levels [PMID 18361497]. The combination of PPO and diphenols protect red clover storage protein from proteolysis during ensiling.

Steps:
1. 4-coumarate + coenzyme A + ATP => (E)-4-coumaroyl-CoA + AMP + pyrophosphate (EC 6.2.1.12; 4-COUMARATE--COA-LIGASE-RXN)
   enzyme: 4-coumarate coenzyme A ligase [Lithospermum erythrorhizon], encoded by LE4CL-1; activated by Mg2+ (allosteric); evidence: PMID 8564301, 12232327. Note: 4-coumarate coenzyme A ligase (4CL) is the first enzyme involved in the conversion of 4-coumarate to 4-hydroxybenzoate, an important intermediate in the biosynthesis of quinones, general phenylpropanoid biosynthesis, and lignin biosynthesis. Two near full-length cDNAs (LE4CL-1, LE4CL-2), which encode 4-coumarate coenzyme A ligase (4CL), were cloned from a library of Lithospermum erythrorhizon. Genomic southern blot experiments suggested that there are probably three copies of LE4CL-1, whose transcription level was higher than that of LE4CL-2, in the Lithospermum erythrorhizon genome. The enzyme activity was demonstrated in cell free extracts, and was dependent on ATP, Mg2+, and coenzyme A.
   enzyme: 4-coumarate coenzyme A ligase [Arabidopsis thaliana], encoded by 4CL5 (AT3G21230)
   enzyme: 4-Coumarate:coenzyme A ligase [Sorghum bicolor], encoded by Sb04g005210.1; evidence: PMID 22313236. Note: 4-coumarate:CoA ligase (4CL) catalyzes the formation of 4-coumaroyl CoA, a precursor of monolignols. Phylogenetic analysis of the sorghum genome revealed 24 4CL(-like) proteins, five of which cluster with bona fide 4CLs from other species. Using a map-based cloning approach and analysis of two independent mutant alleles, the sorghum brown midrib2 (bmr2) locus was shown to encode 4CL. In vitro enzyme assays indicated that its preferred substrate is 4-coumarate. Missense mutations in the two bmr2 alleles result in loss of 4CL activity, probably as a result of improper folding as indicated by molecular modeling. Bmr2 is the most highly expressed 4CL in sorghum stems, leaves and roots, both at the seedling stage and in pre-flowering plants, but the products of several paralogs also display 4CL activity and compensate for some of the lost activity. The contribution of the paralogs varies between developmental stages and tissues. Gene expression assays indicated that Bmr2 is under auto-regulatory control, as reduced 4CL activity results in over-expression of the defective gene. Several 4CL paralogs are also up-regulated in response to the mutation.
   enzyme: 4-coumarate--CoA ligase [Oryza sativa], encoded by LOC_Os02g08100.1 (LOC_Os02g08100); evidence: PMID 21807887. Note: 4-Coumarate:coenzyme A ligase (4CL; EC 6.2.1.12) is a key enzyme in the phenylpropanoid metabolic pathways for monolignol and flavonoid biosynthesis. Its function is not completely understood in monocotyledons, which display a different monolignol composition and phenylpropanoid profile. In this study, five members of the 4CL gene family in the rice (Oryza sativa) genome were cloned and analyzed. Suppression of the expression of one of them, Os4CL3, resulted in significant lignin reduction, shorter plant growth, and other morphological changes. The 4CL-suppressed transgenics also displayed decreased panicle fertility, which may be attributed to abnormal anther development as a result of disrupted lignin synthesis. This study demonstrates that the rice 4CLs exhibit different in vitro catalytic properties from those in dicots and that 4CL-mediated metabolism in vivo may play important roles in regulating a broad range of biological events over the course of rice growth and development.
   enzyme: 4-coumarate--CoA ligase [Petroselinum crispum], encoded by 4CL2; evidence: PMID 921295, 3169018, 23644174. Note: There are two 4-coumarate:CoA ligase (4CL) isoenzymes in parsley (Petroselinum crispum, enoded by the 4CL1 and 4CL2 genes. The enzymes are specific for cinnamate and its ring-substituted derivatives. Similar activity has been observed with 4-coumarate and ferulate. The enzymes activity increases greatly upon irradiation of the cells. Near full-length cDNAs corresponding to the two genes have been sequenced and their primary structures were deduced. In order to purify the enzymes, RNA isolated from elicitor-treated cells was translated in vitro, and the products were immunoprecipitated with 4CL-specific antiserum and separated by two-dimensional polyacrylamide-gel electrophoresis. The two isoenzymes, which are nearly identical in their primary structures, are indistinguishable with regard to substrate specificity. The 4CL2 gene has been cloned and expressed in Escherichia coli for multiple projects aimed at the recombinant production of flavonoids [PMID 17468269, 23644174].
   enzyme: 4-coumarate:coenzyme A ligase [Pinus massoniana], encoded by 4CL1. Note: The coumarate:coenzyme A ligase 1 gene, isolated from Pinus massoniana Lamb (Pm4CL1), was functionally characterized using transgenic tobacco (Nicotiana tabacum L.) as a model plant. Results revealed that 4CL1 enzyme activity and lignin content in most antisense Pm4CL1 transgenic tobacco lines were decreased as compared to wild-type. In contrast, in the sense Pm4CL1 transgenic tobacco lines, average 4CL1 enzyme activity and lignin content were increased. These results support the participation of Pm4CL1 in lignin biosynthesis in P. massoniana.
   enzyme: 4-coumarate-CoA ligase [Arabidopsis thaliana], encoded by 4CL1 (AT1G51680), 4CL2 (AT3G21240), 4CL3 (AT1G65060); evidence: PMID 10417722. Note: 4-coumarate coenzyme A ligase is encoded by a gene family of three members, 4CL1, 4CL2 and 4CL3. The 4CL1, 4CL2 and 4CL3 proteins were expressed in E. coli where they were shown to have different substrate specificities. 4CL1 has higher substrate specificity for 4-coumarate and caffeate than ferulate. 4CL2 has higher specificity for caffeate than coumarate, and ferulate is not a substrate of 4CL2. 4CL3 has higher specificity for 4-coumarate than caffeate and ferulate. All three proteins are also able to convert cinnamate, albeit with low efficiency, and none would convert sinapate.
   enzyme: 4-coumarate coenzyme A ligase [Arabidopsis thaliana], encoded by 4CL1 (AT1G51680); evidence: PMID 10417722. Note: 4-coumarate coenzyme A ligase is encoded by a gene family of three members, 4CL1, 4CL2 and 4CL3. The 4CL1, 4CL2 and 4CL3 proteins were expressed in E. coli where they were shown to have different substrate specificities. 4CL1 has higher substrate specificity for 4-coumarate and caffeate than ferulate. 4CL2 has higher specificity for caffeate than coumarate, and ferulate is not a substrate of 4CL2. 4CL3 has higher specificity for 4-coumarate than caffeate and ferulate. All three proteins are also able to convert cinnamate, albeit with low efficiency, and none would convert sinapate.
   enzyme: 4-Coumarate:coenzyme A ligase [Panicum virgatum], encoded by Pavirv00037939m; evidence: PMID 21790609. Note: 4-Coumarate:coenzyme A ligase (4CL) is one of the key enzymes involved in the monolignol biosynthethic pathway. Two homologous 4CL genes, Pv4CL1 and Pv4CL2, were identified in switchgrass (Panicum virgatum) through phylogenetic analysis. Gene expression patterns and enzymatic activity assays suggested that Pv4CL1 is involved in monolignol biosynthesis. Stable transgenic plants were obtained with Pv4CL1 down-regulated. RNA interference of Pv4CL1 reduced extractable 4CL activity by 80%, leading to a reduction in lignin content with decreased guaiacyl unit composition. Altered lignification patterns in the stems of RNAi transgenic plants were observed with phloroglucinol-HCl staining. The transgenic plants also had uncompromised biomass yields. The results supports that Pv4CL1, but not Pv4CL2, is the key 4CL isozyme involved in lignin biosynthesis.
   enzyme: 4-coumarate coenzyme A ligase [Lithospermum erythrorhizon], gene not recorded
   enzyme: 4-coumarate:CoA ligase [Hypericum calycinum], encoded by CNL; activated by K+, Mg2+; located in peroxisome; evidence: PMID 22992510. Note: CNL has cinnamate:CoA ligase activity based on in vitro assays. Though CNL can act on a number of substrates, the level of activity is substantially reduced when compounds other than trans-cinnamate are used in the assay. For example, CoA ligase activity is drops by almost 80% when 4-coumarate is used as the substrate. Transcripts of CNL are up-regulated following treatment with a yeast elicitor and prior to production of the hyperxanthone E phytoalexin suggesting that this enzyme helps to shunt trans-cinnamate towards benzenoid compound biosynthesis, such as hyperxanthone E biosynthesis, and away from phenylpropanoid biosynthesis. The activity of this enzyme depends on Mg2+ and K+. Optimal concentrations for these cations are 2.5 and 100 mM, respectively.
   enzyme: 4-coumarate:CoA ligase [Petunia x hybrida], encoded by CNL; located in peroxisome; evidence: PMID 22649270, 22771854. Note: CNL (CiNnamate:CoA Ligase),also known as AAE (Acyl Activating Enzyme), is believed to perform the first committed step in a benzenoid biosynthetic route in Petunia x hybrida [PMID 22771854, 22649270]. Recombinant His-tagged CNL affinity-purified from E.coli showed activity with 4-coumarate, trans-caffeate, and trans-cinnamate in vitro. But, it had the highest affinity for and highest catalytic activity with trans-cinnamate suggesting that this is the preferred endogenous substrate for this enzyme. CNL/AAE did not show any activity with ferulic acid, benzoic acid, or short, medium, or long-chain fatty acids. Its cinnamate:CoA ligase activity was further supported through experiments performed using a chemically refolded recombinant preparation of CNL derived from a cDNA that gives rise to a shorter protein. Several additional types of evidence support the identity of CNL/AAE as a trans-cinnamate:CoA ligase. First, changes in AAE transcripts levels seem to match those observed for other enzymes participating in the floral volatile benzenoid/phenylpropanoid biosynthetic pathway and CNL/AAE transcripts are similarly expressed at a notably higher level in petal limb tissue. Second, RNAi-based analyses reveal that knocking down CNL/AAE transcript levels compromise the ability of the plants to produce benzenoid compounds downstream of benzoyl-CoA such as phenylethylbenzoate and benzylbenzoate. Finally, CNL/AAE localizes to the peroxisome consistent with the localization of another enzyme in this pathway [PMID 22649270, 22771854, 19659733].
2. shikimate + (E)-4-coumaroyl-CoA => trans-5-O-(4-coumaroyl)shikimate + coenzyme A (EC 2.3.1.133; 2.3.1.133-RXN)
   enzyme: hydroxycinnamoyl-CoA shikimate/quinate hydroxycinnamoyl transferase [Coffea canephora], encoded by HCT. Note: A cDNA clone was isolated from c.caenophora tissues and the cDNA was recombinantly expressed in E.coli and the protein was shown to be a functional enzyme that catalyzes caffeoyl-CoA and quinic acid or shikimic acid. coffee HCT sequence exhibits 86.9 and 78.3% identity with the tobacco and A. thaliana HCT sequences respectively and also demonstrates that the coffee HCT protein sequence has two conserved sequences, HXXXD and DFGWG, previously identified as key regions in plant acyltransferases
   enzyme: shikimate O-hydroxycinnamoyl transferase [Trifolium pratense], encoded by HCT1b; evidence: PMID 19525325. Note: A cDNA clone was isolated from red clover and the cDNA encoded a protein that shared identity with hydroxycinnamoyl transferases. The cDNA was recombinantly expressed in E.coli and functionally characterized. The enzyme catalyzes the transfers caffeoyl or p-coumaroyl moieties from a coenzyme A-thiolester to shikimate but not malate
   enzyme: hydroxycinnamoyl-CoA: shikimate/quinate hydroxycinnamoyltransferase [Arabidopsis thaliana], encoded by AT5G48930
   enzyme: shikimate O-hydroxycinnamoyltransferase [Trifolium pratense], encoded by HCT1a; evidence: PMID 19525325. Note: A cDNA clone was isolated from red clover and the cDNA encoded a protein that shared identity with hydroxycinnamoyl transferases. The cDNA was recombinantly expressed in E.coli and functionally characterized. The enzyme catalyzes the transfers caffeoyl or p-coumaroyl moieties from a coenzyme A-thiolester to shikimate but not malate.
   enzyme: hydroxycinnamoyl-CoA: shikimate/quinate hydroxycinnamoyltransferase [Nicotiana tabacum], encoded by HCT; evidence: PMID 12381722. Note: The enzyme catalyzing the formation of both p-coumaroyl/caffeoyl shikimate and quinate esters, i.e. hydroxycinnamoyl-Coenzyme A shikimate/quinate hydroxylcinnamoyl-transferase (HCT) was partially purified from stems of tobacco and recombinant expressed in E. coli. HCT also was able to catalyze the reverse reaction (thioesterase reaction), i.e. the formation of caffeoyl-CoA and p-coumaroyl-CoA from the corresponding hydroxycinnamoylesters indicating that the enzyme is involved both in upstream and downstream reactions relative from the 3'-hydroxylation of those esters.
3. trans-5-O-(4-coumaroyl)shikimate + a reduced [NADPH-hemoprotein reductase] + dioxygen => 5-O-caffeoylshikimate + an oxidized [NADPH-hemoprotein reductase] + H2O (EC 1.14.14.96; RXN-2581)
   enzyme: 5-O-(4-coumaroyl)-D-quinate/shikimate 3'-hydroxylase [Daucus carota], gene not recorded; evidence: PMID 2821918. Note: Cell suspension cultures catalyze the formation of trans-5-O-caffeoyl-D-quinate (chlorogenate) from trans-5-O-(4-coumaroyl)-D-quinate. trans-5-O-(4-Coumaroyl)shikimate is converted to about the same extent to trans-5-O-caffeoylshikimate. The reaction is strictly dependent on molecular oxygen and on NADPH as reducing cofactor. Competition experiments as well as induction and inhibition phenomena indicate that there is only one enzyme species which is responsibl for the hydroxylation of the 5-O-(4-coumaric) esters of both D-quinate and shikimate. The activity of this enzyme is greatly increased by in vivo irradiation of the cells with blue/uv light.
   enzyme: p-coumaroyl-CoA 3'-hydroxylase, encoded by POPTR_0006s03180.1; evidence: PMID 18316744, 22160716. Note: Please note that this protein was characterized from the hybrid Populus alba x Populus grandidentata (Taxonomy ID: 228933). p-Coumaroyl-CoA 3-hydroxylase (C3H) is a cytochrome P450-dependent monooxygenase that catalyzes the 3'-hydroxylation of p-coumaroyl shikimate and p-coumaroyl quinate. RNA interference mediated suppression of C3H expression leaded to a significant decrease in total lignin content and shift in lignin monomer composition, favoring the generation of p-hydroxyphenyl units at the expense of guaiacyl units while the proportion of syringyl moieties remained constant. Suppression of C3H also resulted in the accumulation of substantial pools of 1-O-p-coumaroyl-beta-d-glucoside and other phenylpropanoid glycosides, and p-coumaroyl shikimate. These results support the involvement of C3H in the lignin biosynthetic pathway, in particular of C3H3. In addition, Chen et al. showed that C3H3 forms membrane protein complexes with C4H1 and C4H2, and that these proteins were related to the convertion of p-coumaric acid to caffeic acid and p-coumaroyl shikimic acid to caffeoyl shikimic acid. Cinnamic acid 4-hydroxylation was also mediated by the same protein complexes. These results indicated that these membrane protein complexes are involved in monolignol biosynthesis.
   enzyme: p-coumaroyl shikimate/quinate 3'-hydroxylase [Arabidopsis thaliana], encoded by REF8 (AT2G40890); located in endoplasmic reticulum; evidence: PMID 11967091, 11967092, 11429408. Note: The enzyme activity towards substrate 4-coumarate is low. However, it very actively converts the shikimate and quinate esters of 4-coumarate.
   enzyme: p-coumaroyl ester 3'-hydroxylase [Coffea canephora], encoded by CYP98A36; evidence: PMID 17333503. Note: A cDNA clone was isolated from different tissues of C. caenophora plant. The cDNA was recombinantly expressed in yeast and the overexpressed protein in the presence of p-coumaroylshikimate as substrate formed caffeoylshikimate with lower efficiency than the gene; CYP98A35. It was also not able to form caffeoylquinate when incubated with the substrate p-coumaroylquinate, unlike CYP98A35 which did catalyze this reaction.
   enzyme: p-coumaroyl ester3'-hydroxylase [Coffea canephora], encoded by CYP98A35; evidence: PMID 17333503. Note: A cDNA clone was isolated from different tissues of C. caenophora plant. The cDNA was recombinantly expressed in yeast and the overexpressed protein in the presence of p-coumaroylshikimate as substrate formed caffeoylshikimate with higher efficiency than the second gene; CYP98A36. It was also able to form caffeoylquinate when incubated with the substrate p-coumaroylquinate, unlike CYP98A36 which did not catalyze this reaction.
4. 5-O-caffeoylshikimate + coenzyme A => (E)-caffeoyl-CoA + shikimate (EC 2.3.1.133; RXN-2621)
   enzyme: hydroxycinnamoyl-coenzyme A shikimate/quinate hydroxycinnamoyl transferase [Coffea canephora], encoded by HCT. Note: A cDNA clone was isolated from c.caenophora tissues and the cDNA was recombinantly expressed in E.coli and the protein was shown to be a functional enzyme that catalyzes caffeoyl-CoA and quinic acid or shikimic acid. coffee HCT sequence exhibits 86.9 and 78.3% identity with the tobacco and A. thaliana HCT sequences respectively and also demonstrates that the coffee HCT protein sequence has two conserved sequences, HXXXD and DFGWG, previously identified as key regions in plant acyltransferases
   enzyme: hydroxycinnamoyl-CoA: shikimate/quinate hydroxycinnamoyltransferase [Arabidopsis thaliana], encoded by AT5G48930
   enzyme: hydroxycinnamoyl-CoA: shikimate/quinate hydroxycinnamoyltransferase [Nicotiana tabacum], encoded by HCT; evidence: PMID 12381722. Note: The enzyme catalyzing the formation of both p-coumaroyl/caffeoyl shikimate and quinate esters, i.e. hydroxycinnamoyl-Coenzyme A shikimate/quinate hydroxylcinnamoyl-transferase (HCT) was partially purified from stems of tobacco and recombinant expressed in E. coli. HCT also was able to catalyze the reverse reaction (thioesterase reaction), i.e. the formation of caffeoyl-CoA and p-coumaroyl-CoA from the corresponding hydroxycinnamoylesters indicating that the enzyme is involved both in upstream and downstream reactions relative from the 3'-hydroxylation of those esters.
   enzyme: hydroxycinnamoyl-CoA:shikimate hydroxycinnamoyltransferase [Pinus radiata], encoded by EF121452; evidence: PMID 17609384. Note: A hydroxycinnamoyl-CoA:shikimate hydroxycinnamoyltransferase (HCT) gene from Pinus radiate, a coniferous gymnosperm that does not produce syringyl lignin, was identified. This gene was up-regulated during tracheary element (TE) formation in P. radiata cell cultures and showed 72.6% identity to the amino acid sequence of the Nicotiana tabacum HCT isolated earlier. RNAi-mediated silencing of the putative HCT gene had a strong impact on lignin content, monolignol composition, and interunit linkage distribution. AcBr assays revealed an up to 42% reduction in lignin content in TEs. Pyrolysis-GC/MS, thioacidolysis, and NMR detected substantial changes in lignin composition. Most notable was the rise of p-hydroxyphenyl units released by thioacidolysis, which increased from trace amounts in WT controls to up to 31% in transgenics. Two-dimensional 13C-1H correlative NMR confirmed the increase in p-hydroxyphenyl units in the transgenics and revealed structural differences, including an increase in resinols, a reduction in dibenzodioxocins, and the presence of glycerol end groups. The observed modifications in silenced transgenics validate the targeted gene as being associated with lignin biosynthesis in P. radiata and thus likely to encode HCT. This enzyme therefore represents the metabolic entry point leading to the biosynthesis of methoxylated phenylpropanoids in angiosperm species and coniferous gymnosperms such as P. radiata.
5. (E)-caffeoyl-CoA + (S)-malate => phaselate + coenzyme A (RXN-10825)
   enzyme: malate O-hydroxycinnamoyl transferase [Trifolium pratense], encoded by HCT2; evidence: PMID 19525325. Note: A cDNA clone was isolated from red clover and the cDNA encoded a protein that shares identity with hydroxycinnamoyl transferases. The cDNA was recombinantly expressed in E.coli and functionally characterized. The enzyme catalyzed transfers of caffeoyl or p-coumaroyl moieties from a coenzyme A-thiolester to malate but not shikimate and is involved in the biosynthesis of phaselic acid.

Genes (19): LE4CL-1, 4CL5, Sb04g005210, LOC_Os02g08100.1, 4CL2, 4CL1, Pavirv00037939m, 4CL3, CNL, HCT, HCT1b, AT5G48930, HCT1a, POPTR_0006s03180, REF8, CYP98A36, CYP98A35, EF121452, HCT2
